scaffold protein salvador
KEGG ortholog K16686
Symbol: SAV1, Sav

Pathways:
- Apoptosis - fly (map04214)
- Hippo signaling pathway (map04390)
- Hippo signaling pathway - fly (map04391)
- Hippo signaling pathway - multiple species (map04392)
- Cadherin signaling (map04519)

Genes in model organisms:
- Homo sapiens (human): SAV1
- Mus musculus (house mouse): Sav1
- Drosophila melanogaster (fruit fly): sav
- Caenorhabditis elegans (nematode): sav-1
- Rattus norvegicus (rat): Sav1
- Danio rerio (zebrafish): sav1

References:
- Valverde P. Cloning, expression, and mapping of hWW45, a novel human WW domain-containing gene. Biochem Biophys Res Commun 276:990-8 (2000) doi:10.1006/bbrc.2000.3582
- Park Y et al. Mammalian MST2 kinase and human Salvador activate and reduce estrogen receptor alpha in the absence of ligand. J Mol Med (Berl) 89:181-91 (2011) doi:10.1007/s00109-010-0698-y
